Isoxaflutole Drug Metabolism (PW132511)

Organism: Homo sapiens
Category: Metabolic

Description:
Isoxaflutole is a drug that is not metabolized by the human body as determined by current research and biotransformer analysis. Isoxaflutole passes through the liver and is then excreted from the body mainly through the kidney.

Proteins:
Solute carrier organic anion transporter family member 1B1 (SLCO1B1, Q9Y6L6)

Compounds and other labels in the diagram:
Liver

References:
PMID 29126136